MNXR122955: acetyl-S-ACP:malonate ACP transferase

Reaction: acetate + a malonyl-[holo malonate decarboxylase acyl-carrier protein] = S-acetyl-O-[2'-(5-phosphoribosyl)-3'-dephospho-CoA]-L-serine(3-) residue + malonate
Mass and charge balanced.
Compounds:
- acetate (MNXM26; chebi:30089), C2H3O2, charge -1, SMILES CC(=O)[O-]
- a malonyl-[holo malonate decarboxylase acyl-carrier protein] (MNXM7505; metacycM:Malonate-Decarboxylases-Malonyl-Form), C32H45N8O24P3S*2, charge -4, SMILES [*]N[C@@H](COP(=O)([O-])OC[C@H]1O[C@H](O[C@@H]2[C@H](O)[C@@H](COP(=O)([O-])OP(=O)([O-])OCC(C)(C)[C@@H](O)C(=O)NCCC(=O)NCCSC(=O)CC(=O)[O-])O[C@H]2N2C=NC3=C2N=CN=C3N)[C@H](O)[C@@H]1O)C([*])=O
- S-acetyl-O-[2'-(5-phosphoribosyl)-3'-dephospho-CoA]-L-serine(3-) residue (MNXM730565; chebi:137976), C31H46N8O22P3S*2, charge -3, SMILES [*]N[C@@H](COP(=O)([O-])OC[C@H]1O[C@H](O[C@@H]2[C@H](O)[C@@H](COP(=O)([O-])OP(=O)([O-])OCC(C)(C)[C@@H](O)C(=O)NCCC(=O)NCCSC(C)=O)O[C@H]2N2C=NC3=C2N=CN=C3N)[C@H](O)[C@@H]1O)C([*])=O
- malonate (MNXM730881; chebi:15792), C3H2O4, charge -2, SMILES O=C([O-])CC(=O)[O-]
EC numbers: 2.3.1.187 (acetyl-S-ACP:malonate ACP transferase)

The same reaction in each source database:
- MetaCyc RXN-9729: an acetyl-[holo malonate decarboxylase acyl-carrier protein] + malonate => a malonyl-[holo malonate decarboxylase acyl-carrier protein] + acetate
